Organism: Homo sapiens
Type: enzyme
EC: 3.1.3.16, 3.1.3.48
Location: Cytoplasmic
General function: Involved in phosphatase activity
Specific function: Shows activity both for tyrosine-protein phosphate and serine-protein phosphate, but displays a strong preference toward phosphotyrosines. Specifically dephosphorylates and inactivates ERK1 and ERK2.
Domains: DSPc (PF00782)

Reactions
Protein tyrosine phosphate + Water = protein tyrosine + Phosphate (experimental data)
A phosphoprotein + Water = a protein + Phosphate (experimental data)

Pathways
MAPK signaling pathway (map04010)

Associated metabolites
Phosphate; Calcium; Water

Gene Ontology
Biological process: in utero embryonic development; positive regulation of mitotic cell cycle; negative regulation of JNK cascade; MyD88-dependent toll-like receptor signaling pathway; negative regulation of ERK1 and ERK2 cascade; negative regulation of T cell activation; negative regulation of T cell receptor signaling pathway; stress-activated MAPK cascade; Toll signaling pathway; toll-like receptor 1 signaling pathway; toll-like receptor 2 signaling pathway; toll-like receptor 3 signaling pathway; toll-like receptor 4 signaling pathway; TRIF-dependent toll-like receptor signaling pathway; nerve growth factor receptor signaling pathway; innate immune response
Cellular component: cytosol; immunological synapse; nucleoplasm
Function: phosphatase activity; phosphoric ester hydrolase activity; hydrolase activity; phosphoprotein phosphatase activity; protein tyrosine phosphatase activity; protein tyrosine/serine/threonine phosphatase activity; catalytic activity; hydrolase activity, acting on ester bonds
Molecular function: protein tyrosine phosphatase activity; protein tyrosine/serine/threonine phosphatase activity; MAP kinase phosphatase activity
Process: dephosphorylation; phosphate metabolic process; phosphorus metabolic process; cellular metabolic process; protein amino acid dephosphorylation; metabolic process

References
PMID 15489334, PMID 1281549, PMID 8650541

Protein: Dual specificity protein phosphatase 3 (gene DUSP3, UniProt P51452, HMDBP08910, locus 17q21); also called Dual specificity protein phosphatase VHR, Vaccinia H1-related phosphatase, VHR